3-oxocholoyl-CoA Delta4-oxidoreductase
KEGG reaction R12109

## Equation
7alpha,12alpha-Dihydroxy-3-oxochol-24-oyl-CoA + NAD+ <=> 7alpha,12alpha-Dihydroxy-3-oxochol-4-en-24-oyl-CoA + NADH + H+

## Compounds
* NAD+ (C00003, C21H28N7O14P2)
* NADH (C00004, C21H29N7O14P2)
* H+ (C00080, H)
* 7alpha,12alpha-Dihydroxy-3-oxochol-4-en-24-oyl-CoA (C21469, C45H70N7O20P3S)
* 7alpha,12alpha-Dihydroxy-3-oxochol-24-oyl-CoA (C21910, C45H72N7O20P3S)

## Substrate-product pairs
* 7alpha,12alpha-Dihydroxy-3-oxochol-4-en-24-oyl-CoA / 7alpha,12alpha-Dihydroxy-3-oxochol-24-oyl-CoA (RC00145)

## Enzymes
* 3-oxocholoyl-CoA 4-desaturase (EC 1.3.1.115)
